Pathway figure: Various mechanisms employed by F
Paper: Is Fusobacterium nucleatum the key mediator between oral infections and systemic diseases? Mechanistic insights and therapeutic implications. Gautham Siddarth Ragunagam, et al. Gut Microbes. 2026 Jun 30;18(1). PMC13327354, F3
Candidate Homo sapiens genes, from OCR of the figure and alias matching: CDH1, CTNNB1, TLR4, MIR21, RASA1, CEACAM1, BIRC3, MIR18A, MIR4802, TIGIT

Caption: Schematic diagram of various mechanisms employed by F. nucleatum to promote CRC. The figure demonstrates the molecular pathways through which F. nucleatum contributes to CRC progression. Adhesin FadA binds to E-cadherin on the surface of tumor cells, resulting in the activation of β-catenin/Wnt signaling pathway, which enhances tumor cell proliferation. However, the effect of LPS on the cell surface activates TLR4 through MyD88 pathway, which increases miR-21 expression and downregulates RASA1 expression, thereby promoting tumor cell proliferation. F. nucleatum causes chemoresistance by activating TLR4 signaling through MyD88 pathway, which downregulates miR-18a and miR-4802, leading to a shift from apoptosis to autophagy. Additionally, F. nucleatum suppresses the host immune response by interacting with the adhesin Fap2 and immune checkpoint receptors such as TIGIT on the surface of T cells and CEACAM1 on the surface of B cells (image adapted from ref.14)
